# Zfp36 (zinc finger protein 36)

Organism: Mus musculus
Source: TRRUST v2
Content: regulatory links found by sentence-based text mining and checked by hand

Repressed targets (2):
- Nfkb1 (nuclear factor of kappa light polypeptide gene enhancer in B cells 1, p105): PMID 19654331
- Il2 (interleukin 2): PMID 15634918
